# CD74-CTSL complex

Organism: Homo sapiens
Source: CORUM
Cell line: human kidney
Purification: molecular sieving; ion exchange chromatography
Reference: PMID 8282126

Cathepsin L (CTSL; CATL) is known to be a powerful lysosomal cysteine proteinase. Findings indicate that the p41 splice variant of the major histocompatibility complex (MHC) class II-associated invariant chain (Ii) functions not only as an inhibitor of CTSL enzymatic activity but also as a chaperone, contributing to the maintenance of a pool of mature enzyme within late endocytic compartments of antigen-presenting cells (PMID: 11483509). A crystal structure of the CD74-CTSL complex has also been determined (PMID: 10022822).

Subunits (2):
- CD74 (CD74 molecule): HLA class II histocompatibility antigen gamma chain; 1 copies
- CTSL (cathepsin L): Procathepsin L; 1 copies

Synonyms: p41-CTSL complex; p41-CATL complex
Functions: lysosome; proteolysis
Drugs: Using enzyme activity experiments, it was shown that teicoplanin aglycone inhibits the activity of the CD74-CTSL complex (PMID: 35572668).
